A biochemical reaction

[Equation]
ATP + 2 D-Alanine <=> ADP + Orthophosphate + D-Alanyl-D-alanine

[Compounds]
- ATP (C00002, C10H16N5O13P3)
- ADP (C00008, C10H15N5O10P2)
- Orthophosphate (C00009, H3PO4)
- D-Alanine (C00133, C3H7NO2)
- D-Alanyl-D-alanine (C00993, C6H12N2O3)

[Substrate-product pairs]
- ATP / ADP (RC00002)
- D-Alanine / D-Alanyl-D-alanine (RC00064)
- D-Alanine / D-Alanyl-D-alanine (RC00141)

[Pathways]
- D-Amino acid metabolism (map00470)
- Peptidoglycan biosynthesis (map00550)
- Metabolic pathways (map01100)

The reaction described above: D-alanine:D-alanine ligase (ADP-forming)
KEGG reaction R01150

[Enzymes]
- D-alanine---D-alanine ligase (EC 6.3.2.4)

[Orthologs]
- D-alanine-D-alanine ligase (ddl, K01921): E. coli ddlB, ddlA

[Cross-references]
- RHEA: 11227
